MNXR99288: Beta oxidation of fatty acid

Reaction: NADH (MNXM10) + acetyl-CoA (MNXM1104266) + FADH2 (MNXM1105762) + C12:3 fatty acyl-coa, derived from C18:3 (MNXM163332) = FAD (MNXM1364149) + C14:3 fatty acyl-coa, derived from C18:3 (MNXM162937) + CoA (MNXM727276) + NAD(+) (MNXM8) + H2O (WATER)
Not balanced or not checked.

The same reaction in each source database:
- BiGG FAOXC143_5Z_8Z_11Zm (Beta oxidation of fatty acid): Acetyl-CoA + Flavin adenine dinucleotide reduced + H+ + Nicotinamide adenine dinucleotide - reduced + C12:3 fatty acyl-coa, derived from C18:3 = Coenzyme A + Flavin adenine dinucleotide oxidized + H2O H2O + Nicotinamide adenine dinucleotide + C14:3 fatty acyl-coa, derived from C18:3
